cetyldimethylethylammonium
Homo sapiens, Comparative Toxicogenomics Database, MeSH C568619

Cetyldimethylethylammonium results in decreased activity of protein:
- KCNH2 (PMID 28551711)
